RHEA:46952: formate dehydrogenase (NAD(+), ferredoxin)

Enzyme classification: EC 1.17.1.11, formate dehydrogenase (NAD(+), ferredoxin)
Equation: 2 formate + 2 oxidized [2Fe-2S]-[ferredoxin] + NAD(+) = 2 reduced [2Fe-2S]-[ferredoxin] + 2 CO2 + NADH + H(+)
Left side:
- 2 x formate: CHEBI:15740; formula CHO2, charge -1; SMILES O=C[O-]
- 2 x oxidized [2Fe-2S]-[ferredoxin]: GENERIC:10000; reactive part [2Fe-2S](2+) (CHEBI:33737)
- NAD(+) [NAD(1−)]: CHEBI:57540; formula C21H26N7O14P2, charge -1; SMILES NC(=O)c1ccc[n+]([C@@H]2O[C@H](COP(=O)([O-])OP(=O)([O-])OC[C@H]3O[C@@H](n4cnc5c(N)ncnc54)[C@H](O)[C@@H]3O)[C@@H](O)[C@H]2O)c1
Right side:
- 2 x reduced [2Fe-2S]-[ferredoxin]: GENERIC:10001; reactive part [2Fe-2S](1+) (CHEBI:33738)
- 2 x CO2 [carbon dioxide]: CHEBI:16526; formula CO2, charge 0; SMILES O=C=O
- NADH [NADH(2−)]: CHEBI:57945; formula C21H27N7O14P2, charge -2; SMILES NC(=O)C1=CN([C@@H]2O[C@H](COP(=O)([O-])OP(=O)([O-])OC[C@H]3O[C@@H](n4cnc5c(N)ncnc54)[C@H](O)[C@@H]3O)[C@@H](O)[C@H]2O)C=CC1
- H(+) [hydron]: CHEBI:15378; formula H, charge 1; SMILES [H+]
Reaction SMILES (left to right): [H]C(=O)[O-].[H]C(=O)[O-].S1[Fe+]S[Fe+]1.S1[Fe+]S[Fe+]1.NC(=O)C1=CC=C[N+]([C@@H]2O[C@H](COP(=O)([O-])OP(=O)([O-])OC[C@H]3O[C@@H](N4C=NC5=C4N=CN=C5N)[C@H](O)[C@@H]3O)[C@@H](O)[C@H]2O)=C1>>S1[Fe]S[Fe+]1.S1[Fe]S[Fe+]1.O=C=O.O=C=O.NC(=O)C1=CN([C@@H]2O[C@H](COP(=O)([O-])OP(=O)([O-])OC[C@H]3O[C@@H](N4C=NC5=C4N=CN=C5N)[C@H](O)[C@@H]3O)[C@@H](O)[C@H]2O)C=CC1.[H+]
Status: approved, chemically balanced.
Cross-references: MetaCyc RXN-16835; KEGG R11818

Literature: PMID:23872566
